Tspan13 (MGI:MGI:1913359)
Organism: Mus musculus
Type: Gene Ontology causal activity model

Annotated activities:
- Tspan13 has calcium channel regulator activity; input Cacna1b [PMID 23648579]
- Tspan13 acts causally upstream of or within regulation of calcium ion transmembrane transport [PMID 23648579]
- Tspan13 has protein binding; input Cacna1b [PMID 23648579]
Other statements:
- Tspan13 (located in plasma membrane) [PMID 23648579]